EC 3.5.99.12: salsolinol synthase

Other names: Sal synthase
Class: Hydrolases (EC 3.-.-.-) > Acting on carbon-nitrogen bonds, other than peptide bonds (EC 3.5.-.-) > In other compounds (EC 3.5.99.-)
Reaction catalysed:
- dopamine + acetaldehyde = (R)-salsolinol + H2O
Rhea reactions: dopamine + acetaldehyde = (R)-salsolinol + H2O (RHEA:74851)
Comments:
- The enzyme, present in mammalian brains, forms the catechol isoquinoline (R)-salsolinol.
- This compound can be metabolized to (R)-N-methylsalsolinol, a 1-methyl-4-phenylpyridinium-like neurotoxin that impairs the function of dopaminergic neurons, causing the clinical symptoms of Parkinson's disease.

Swiss-Prot proteins (1 in 1 organisms):
- Rattus norvegicus (Rat): Ubcl1 (A0A8I6A1Y5)
